Relations of Homo sapiens GCA in Comparative Toxicogenomics Database, through Pathway Commons
Gene-to-gene relations here were derived automatically, often by joining two papers through a shared chemical. They need not mean that one gene acts on the other.

GCA has its expression controlled by PPARA [PMID 19710929].
GCA has its state changed by AQP7 [PMID 11972053, 32406909]; AQP9 [PMID 11972053, 19341753, 32406909]; AS3MT [PMID 28537708, 32406909]; CTSL [PMID 23968587, 32406909]; GSTO1 [PMID 16930657, 32406909]; PNP [PMID 12928150, 19248796, 32406909]; SLCO1B1 [PMID 16479312, 32406909].
GCA is affected by (-)-epigallocatechin 3-gallate [PMID 22079256]; 2,3,7,8-tetrachlorodibenzodioxine [PMID 17101203, 33387578]; CGP 52608 [PMID 28238834]; Gold [PMID 25523186]; N(alpha)-methyl-L-tryptophan [PMID 31054353]; Zinc deficiency [PMID 18356318]; all-trans-retinoic acid [PMID 15498508, 15894607, 16788091, 33167477]; aristolochic acid A [PMID 33212167]; arsenite(3-) [PMID 32406909]; azathioprine [PMID 22623647]; benzo[a]pyrene [PMID 21632981, 22228805]; bisphenol A [PMID 37567409]; carbamazepine [PMID 25979313]; copper(II) sulfate [PMID 19549813]; cyclosporin A [PMID 25562108]; cytarabine [PMID 21198554]; dicrotophos [PMID 28302478]; entinostat [PMID 27188386]; ethyl methanesulfonate [PMID 23649840]; isoflavones [PMID 17374662]; ivermectin [PMID 32959892]; methotrexate [PMID 24449571]; methylmercury chloride [PMID 23179753, 27188386]; nickel atom [PMID 23195993, 24768652, 25583101]; phenobarbital [PMID 19159669].
GCA is affected by pirinixic acid [PMID 19710929]; potassium chromate [PMID 22079256]; quercetin [PMID 21632981]; silicon dioxide [PMID 25895662]; sodium arsenite [PMID 22714537]; succimer [PMID 26378955]; tamibarotene [PMID 15498508]; trichostatin A [PMID 28542535]; valproic acid [PMID 23179753, 25979313, 27188386, 29154799]; vorinostat [PMID 27188386].
GCA is in a complex with G3BP1; RORA.